rno-miR-351-3p
Rattus norvegicus, miRTarBase

Content: experimentally tested microRNA to target interactions; genes are those of the organism named

Repressed targets with strong evidence (1):
- Traf6 (TNF receptor associated factor 6): Luciferase reporter assay, qRT-PCR, Western blot; PMID 28101181
